triphenyltin
Mus musculus, Comparative Toxicogenomics Database, MeSH C030665

Triphenyltin results in decreased expression of mRNA:
- Cxcl12, Etv5, Fgf2, Gdnf, Igf1, Inhbb, Insl3 (PMID 35489455)
- Dmp1, Sp7 (PMID 25777084)

Triphenyltin results in increased expression of mRNA:
- Fabp4, Plin1 (PMID 25777084)

Triphenyltin results in decreased expression of protein:
- Alpl (PMID 25777084)

Triphenyltin binds to protein:
- C8g (PMID 32879257)

Triphenyltin results in increased activity of protein:
- Pparg (PMID 25777084)

Interactions in context:
- tributyltin inhibits the reaction [triphenyltin binds to C8G protein] (PMID 32879257)
- triphenyltin inhibits the reaction [TNFSF11 protein results in increased expression of NFATC1 protein] (PMID 17291456)

Effects on cell and tissue processes:
- triphenyltin results in increased negative regulation of testosterone secretion, in Testis, Leydig Cells, Cell Line (PMID 35489455)
- triphenyltin results in decreased positive regulation of bone mineralization, in Bone Marrow, Mesenchymal Stem Cells, Cells, Cultured (PMID 25777084)
- triphenyltin results in increased positive regulation of fat cell differentiation, in Bone Marrow, Mesenchymal Stem Cells, Cells, Cultured (PMID 25777084)
- triphenyltin results in increased positive regulation of lipid storage, in Bone Marrow, Mesenchymal Stem Cells, Cells, Cultured (PMID 25777084)
- triphenyltin results in decreased positive regulation of osteoblast differentiation, in Bone Marrow, Mesenchymal Stem Cells, Cells, Cultured (PMID 25777084)
- triphenyltin results in decreased spermatogonial cell division, in Testis, Leydig Cells, Cell Line (PMID 35489455)
